Convergent type I interferon and proinflammatory cytokine pathways shared between SLE and COVID-19
COVID-19 in patients with systemic lupus erythematosus: lessons learned from the inflammatory disease. Ruth Fernandez-Ruiz, et al. Transl Res. 2020 Dec 19 ;232:13-36. PMC7749645, F1

Convergent type I interferon and proinflammatory cytokine pathways shared between SLE and COVID-19. Binding of viral RNA to toll-like receptor (TLR)3 and TLR7 induces activation of interferon regulatory factor (IRF)3 and IRF7, respectively, which is mediated by several adaptor proteins. Once active, IRF3 and IRF7 translocate to the nucleus and induce transcription of interferon (IFN)-α or IFN-β. TLR7 (and TLR8) activation also leads to nuclear translocation of NF-κB and induction of proinflammatory cytokines such as interleukin-1 (IL-1), IL-6, and tumor necrosis factor-α (TNF-α). Binding of IL-17, secreted by Th17 cells, to its receptor (IL-17R) activates the adaptor protein NF-κ activator (Act1) and TRAF6, inducing the nuclear translocation of NF-κB. IL-6 binding to its receptor (IL-6R) activates the phosphatidylinositol 3-kinase (PI3K)-Akt pathway, in turn activating the mechanistic target of rapamycin complex 1 (mTORC1). mTORC1 mediates phosphorylation of S6K (not shown), which promotes the formation of the TLR-MyD88 complex and IRF7-mediated production of type I IFN. Activated mTORC1 also stimulates transcription of IRF7 mRNA by a 4E-BP phosphorylation-dependent mechanism (dashed arrow), and induces NF-κB activity. Type I IFNs, secreted in an autocrine and paracrine matter, bind to the IFN-α/-β receptor (IFNAR), leading to assembly and translocation to the nucleus of the interferon-stimulated gene factor 3 (ISGF3), which is composed of STAT1, STAT2 and IRF9. Once in the nucleus, ISGF3 binds to promoters of IFN-stimulated genes (ISG), stimulating their transcription. IRF1 is also induced in response to type I IFN, which activates the transcription of proinflammatory cytokines. A red X mark is located next to each component of the pathway that is impaired by loss-of-function genetic variants (1–7), autoantibodies against type I IFN (8), or SARS-CoV-2 proteins. Act1, adaptor protein NF-κ activator; IFN, interferon; IFNAR, IFN-α/-β receptor; IRF, interferon regulatory factor; ISG, IFN-stimulated genes; ISGF3, interferon-stimulated gene factor 3; mTORC1, mechanistic target of rapamycin complex 1; MyD88, myeloid differentiation primary response 88; PI3K, phosphatidylinositol 3-kinase; SARS-CoV-2, severe acute respiratory syndrome coronavirus 2; STAT, signal transducer and activator of transcription; TBK1, TANK-binding kinase 1; TLR, toll-like receptor; TNF-α, tumor necrosis factor-α; TRAF, tumor necrosis factor receptor-associated factor; TRIF, TIR-domain-containing adapter-inducing interferon-β. (For interpretation of the references to color in this figure legend, the reader is referred to the Web version of this article.)

Candidate Homo sapiens genes, from OCR of the figure and alias matching: TLR7, MYD88, IRAK1, IRAK2, TRAF3, TRAF6, TBK1, IRF7, STAT1, STAT2, IRF3, IRF1
